TEC (Homo sapiens): relations recorded in PhosphoSitePlus

TEC controls phosphorylation of BMX [PMID 12573241]; BTK [PMID 8630736, 9188445, 9326643, 10051622, 12445832, 12573241 and 36 more]; FGF2 [PMID 27382052]; ITK [PMID 12573241, 31196981]; PTPN18 [PMID 14679216, 15951569, 16946300, 17016520, 17389395, 18083107 and 18 more].
TEC has its phosphorylation controlled by BTK [PMID 12573241, 19369195]; ITK [PMID 12573241, 19369195].